Organism: Homo sapiens
Source: OmniPath curated transcription factor targets

Targets, with the resources that list them (1):
- IRF3 (interferon regulatory factor 3): SIGNOR; PMID 17938208

Transcription factor: CDH8 (cadherin 8)
